# Deleted entry
EC 1.5.1.35
Class: Oxidoreductases > Acting on the CH-NH group of donors > With NAD+ or NADP+ as acceptor

Comment
  Deleted entry: 1-pyrroline dehydrogenase. The enzyme is identical to EC 1.2.1.19, aminobutyraldehyde dehydrogenase, as the substrates 1-pyrroline and 4-aminobutanal are interconvertible

History
  EC 1.5.1.35 created 2006, deleted 2007
